One subsystem of González-Domenech2012_MetabolicNetwork_iCG238 (BioModels MODEL1110130000), a genome-scale metabolic model of Blattabacterium cuenoti: 19 reactions and 15 genes.

- (S)-Dihydroorotate_C5H5N2O4 + Menaquinone 8_C51H72O2 => Menaquinol 8_C51H74O2 + Orotate_C5H3N2O4 in the cytosol. dihydroorotic acid (menaquinone-8) (EC 1.3.3.1), encoded by BLBBGE_513.
- Orotate_C5H3N2O4 + 5-Phospho-alpha-D-ribose 1-diphosphate_C5H8O14P3 => Orotidine 5'-phosphate_C10H10N2O11P + Diphosphate_HO7P2 in the cytosol. orotate phosphoribosyltransferase (EC 2.4.2.10), encoded by BLBBGE_512.
- H+_H + Orotidine 5'-phosphate_C10H10N2O11P => CO2_CO2 + UMP_C9H11N2O9P in the cytosol. orotidine-5'-phosphate decarboxylase (EC 4.1.1.23), encoded by BLBBGE_512.
- N6-(1,2-Dicarboxyethyl)-AMP_C14H14N5O11P => AMP_C10H12N5O7P + Fumarate_C4H2O4 in the cytosol. adenylsuccinate lyase (EC 4.3.2.2), encoded by BLBBGE_487.
- (S)-2-[5-Amino-1-(5-phospho-D-ribosyl)imidazole-4-carboxamido]succinate_C13H15N4O12P => 5-Amino-1-(5-Phospho-D-ribosyl)imidazole-4-carboxamide + Fumarate_C4H2O4 in the cytosol. adenylosuccinate lyase (EC 4.3.2.2), encoded by BLBBGE_487.
- 10-Formyltetrahydrofolate + 5-Amino-1-(5-Phospho-D-ribosyl)imidazole-4-carboxamide => 5-Formamido-1-(5-phospho-D-ribosyl)imidazole-4-carboxamide + 5,6,7,8-Tetrahydrofolate in the cytosol. phosphoribosylaminoimidazolecarboxamide formyltransferase (EC 2.1.2.3), encoded by BLBBGE_480.
- 5-Formamido-1-(5-phospho-D-ribosyl)imidazole-4-carboxamide => H2O_H2O + IMP_C10H11N4O8P in the cytosol. IMP cyclohydrolase (EC 3.5.4.10), encoded by BLBBGE_480.
- ATP_C10H12N5O13P3 + L-Glutamine_C5H10N2O3 + H2O_H2O + UTP_C9H11N2O15P3 => ADP_C10H12N5O10P2 + CTP_C9H12N3O14P3 + L-Glutamate_C5H8NO4 + 2 H+_H + Phosphate_HO4P in the cytosol. CTP synthase (glutamine) (EC 6.3.4.2), encoded by BLBBGE_219.
- L-Glutamine_C5H10N2O3 + H2O_H2O + 5-Phospho-alpha-D-ribose 1-diphosphate_C5H8O14P3 => L-Glutamate_C5H8NO4 + Diphosphate_HO7P2 + 5-Phospho-beta-D-ribosylamine in the cytosol. glutamine phosphoribosyldiphosphate amidotransferase (EC 2.4.2.14), encoded by BLBBGE_483.
- ATP_C10H12N5O13P3 + Glycine_C2H5NO2 + 5-Phospho-beta-D-ribosylamine => ADP_C10H12N5O10P2 + N1-(5-Phospho-D-ribosyl)glycinamide_C7H14N2O8P + H+_H + Phosphate_HO4P in the cytosol. phosphoribosylglycinamide synthase (EC 6.3.4.13), encoded by BLBBGE_479.
- 10-Formyltetrahydrofolate + N1-(5-Phospho-D-ribosyl)glycinamide_C7H14N2O8P => N2-Formyl-N1-(5-phospho-D-ribosyl)glycinamide_C8H13N2O9P + H+_H + 5,6,7,8-Tetrahydrofolate in the cytosol. phosphoribosylglycinamide formyltransferase (EC 2.1.2.2), encoded by BLBBGE_481.
- ATP_C10H12N5O13P3 + N2-Formyl-N1-(5-phospho-D-ribosyl)glycinamide_C8H13N2O9P + L-Glutamine_C5H10N2O3 + H2O_H2O => ADP_C10H12N5O10P2 + 2-(Formamido)-N1-(5-phospho-D-ribosyl)acetamidine + L-Glutamate_C5H8NO4 + H+_H + Phosphate_HO4P in the cytosol. phosphoribosylformylglycinamidine synthase (EC 6.3.5.3), encoded by BLBBGE_486.
- ATP_C10H12N5O13P3 + 2-(Formamido)-N1-(5-phospho-D-ribosyl)acetamidine => ADP_C10H12N5O10P2 + 5-amino-1-(5-phospho-D-ribosyl)imidazole + 2 H+_H + Phosphate_HO4P in the cytosol. phosphoribosylaminoimidazole synthase (EC 6.3.3.1), encoded by BLBBGE_482.
- 5-amino-1-(5-phospho-D-ribosyl)imidazole + ATP_C10H12N5O13P3 + Bicarbonate_CHO3 => 5-phosphoribosyl-5-carboxyaminoimidazole + ADP_C10H12N5O10P2 + H+_H + Phosphate_HO4P in the cytosol. phosphoribosylaminoimidazole carboxylase (EC 6.3.4.18), no gene assigned.
- 5-phosphoribosyl-5-carboxyaminoimidazole => 5-amino-1-(5-phospho-D-ribosyl)imidazole-4-carboxylate in the cytosol. phosphoribosylaminoimidazole carboxylase (mutase rxn) (EC 5.4.99.18), encoded by BLBBGE_485.
- 5-amino-1-(5-phospho-D-ribosyl)imidazole-4-carboxylate + L-Aspartate_C4H6NO4 + ATP_C10H12N5O13P3 => (S)-2-[5-Amino-1-(5-phospho-D-ribosyl)imidazole-4-carboxamido]succinate_C13H15N4O12P + ADP_C10H12N5O10P2 + H+_H + Phosphate_HO4P in the cytosol. phosphoribosylaminoimidazolesuccinocarboxamide synthase (EC 6.3.2.6), encoded by BLBBGE_484.
- ATP_C10H12N5O13P3 + L-Glutamine_C5H10N2O3 + H2O_H2O + Xanthosine 5'-phosphate_C10H11N4O9P => AMP_C10H12N5O7P + L-Glutamate_C5H8NO4 + GMP_C10H12N5O8P + 2 H+_H + Diphosphate_HO7P2 in the cytosol. GMP synthase (EC 6.3.5.2), encoded by BLBBGE_478.
- H2O_H2O + IMP_C10H11N4O8P + Nicotinamide adenine dinucleotide_C21H26N7O14P2 => H+_H + Nicotinamide adenine dinucleotide - reduced_C21H27N7O14P2 + Xanthosine 5'-phosphate_C10H11N4O9P in the cytosol. IMP dehydrogenase (EC 1.1.1.205), encoded by BLBBGE_160.
- L-Aspartate_C4H6NO4 + GTP_C10H12N5O14P3 + IMP_C10H11N4O8P => N6-(1,2-Dicarboxyethyl)-AMP_C14H14N5O11P + GDP_C10H12N5O11P2 + 2 H+_H + Phosphate_HO4P in the cytosol. adenylosuccinate synthase (EC 6.3.4.4), encoded by BLBBGE_488.

Genes: BLBBGE_487, BLBBGE_488, BLBBGE_480, BLBBGE_485, BLBBGE_219, BLBBGE_513, BLBBGE_481, BLBBGE_483, BLBBGE_478, BLBBGE_160, BLBBGE_512, BLBBGE_479, BLBBGE_482, BLBBGE_484, BLBBGE_486

Subsystem: Purine and Pyrimidine Biosynthesis